Regulator: EIF2AK4
Type: protein
Organism: Homo sapiens
Identifier: Q9P2K8
Protein name: eIF-2-alpha kinase GCN2

Targets:
EIF2AK4 down-regulates the activity of EIF2A by phosphorylation. PMID 19498172
EIF2AK4 down-regulates the activity of EIF2S1 by phosphorylation at Ser52. PMID 32513922
EIF2AK4 down-regulates MARS1 by phosphorylation at Ser662. PMID 22106287